13(S)-EOD (cpd02800) in ModelSEED biochemistry

formula C18H29O3, charge -1, mass 293.0; SMILES CCCCC[C@@H]1O/C1=C\C=C/CCCCCCCC(=O)[O-]; InChIKey ZFVKKBAQVWQQHP-ALADIWIOSA-M

Synonyms: (9Z)-(13S)-12,13-Epoxyoctadeca-9,11-dienoate; (9Z)-(13S)-12,13-Epoxyoctadeca-9,11-dienoic acid; (9Z)-(13S)-12,13-epoxyoctadeca-9,11-dienoate; (9Z)-11-[(3S)-3-pentyloxiran-2-ylidene]undec-9-enoate

KEGG C04594; MetaCyc EPOXYOCTA-CPD

Formed in:
- 2 H+ + 13(S)-HPOT <=> H2O + 13(S)-EOD (rxn03115, EC 4.2.1.92)
- 2 H+ + (9Z,11E,14Z)-(13S)-hydroperoxyoctadeca-(9,11,14)-trienoate <=> H2O + 13(S)-EOD (rxn19913, EC 4.2.1.92)
Consumed in:
- 13(S)-EOD => (9Z,11E,14Z)-(13S)-hydroperoxyoctadeca-(9,11,14)-trienoate (rxn30700)